EGF-R and TGFB signaling pathways interfered by E5
hrHPV E5 oncoprotein: immune evasion and related immunotherapies. Antonio Carlos de Freitas, et al. J Exp Clin Cancer Res. 2017;36:71. PMC5445378, F1

EGF-R and TGF-β signaling pathways interfered by E5. EGF-R and TGF-β share several signal transduction pathways, so that the inteference of hrHPV E5 on any of these receptors have effects on each other. TGF-β is an important immunosuppressive cytokine, which activates different transduction pathways interposed by E5 activity. In a natural condition (without any infection), TGF-β prioritizes SMAD pathway, which results in expression of several tumor suppressive proteins. In the HPV infection, SMAD pathway is hampered by HPV oncoproteins, whereas other alternative pathways are stimulated. (1) E5 is capable of increasing the EGF-R levels (by preventing the activities of c-Cbl and V-ATPase) and activating MAPK-ERK, NF-κB and PI3K pathways. (2 and 3) These pathways interact each other in an intricate regulation way. Ras protein stabilizes TGIF [], a co-inhibitor of SMAD pathway. Moreover, ERK activation inhibits the SMAD activity through phosphorylation [] and activates PI3K and NF-κB pathways []. In turn, activation of NF-κB and PI3K pathways by EGF-R cause a negative feedback on SMAD pathway. (4) E5 also inhibits TGF-βRII expression, (5) SMAD2 phosphorylation and (6) SMAD2-SMAD4 complex translocation to the nucleus []. (7) The activation of non-SMAD pathways leads to cell proliferation and disruption of cytokines synthesis, which stimulate tumor progression. (8) E5 can also can stimulates VEGF through EGF-R-PI3K-Akt signaling inducing angiogenesis []

Text mining of the figure suggests these Homo sapiens genes: EGFR, SMAD2, SMAD4
